Causal activity model. Organism: Danio rerio.

1. activity of camk2g1 [mutant phenotype: PMID 32165308]
   part of: pronephros structural organization [PMID 32165308]

2. activity of camk2g2 [genetic interaction: PMID 32165308]
   part of: pronephros structural organization [PMID 32165308]

Gene products: camk2g1, camk2g2

Model: enabled by camk2g1 Drer